Effectors interfering with salicylic acid biosynthetic pathway
Microbial effectors target multiple steps in the salicylic acid production and signaling pathway. Shigeyuki Tanaka, et al. Front Plant Sci. 2015;6:349. PMC4436567, F1

Effectors interfering with salicylic acid biosynthetic pathway. In plants, salicylic acid (SA) is mainly produced via the isochorismate pathway (IC) in plastids (green compartment), but can also be synthesized through phenylalanine ammonia-lyase (PAL) pathway in the cytosol. HopI1 in P. syringae interacts with plastidic HSP70 (green), probably affecting SA biosynthesis or transport. Secreted Cmu1 from U. maydis is taken up by plant cells and is proposed to rechannel chorismic acid from plastids to the cytosol, thus lowering SA levels. The oomycete P. sojae and the fungus V. dahliae secrete isochorismatases PsIsc1 and VdIsc1, respectively, converting isochorismate into 2,3-dihydro-2,3-dihydroxybenzoate (DDHB) and pyruvate. A fungal hypha is indicated in light pink in the lower part. This hypha is surrounded by the apoplast shown enlarged here (light gray) encased by the plant plasma membrane (green). Salicylate hydroxylase Shy1 (light blue) residing in the cytosol of U. maydis, can degrade SA. Enzymes are abbreviated: chorismate mutase (CM), isochorismate synthase (ICS). Fungal and oomycete effectors are indicated by pink ovals and bacterial effectors are indicated in dark yellow. Plant proteins are indicated by a green square. Solid arrows represent chemical reactions, dotted arrows indicate indirect inhibition and blunt ended arrows indicate inhibition (for details, see text).
